# N-Methylaniline
KEGG compound C02299
Also called: N-Methylbenzenamine

[Properties]
Formula: C7H9N
Exact mass: 107.0735
Mol weight: 107.15

[Reactions]
N,N-Dimethylaniline N-oxide <=> N-Methylaniline + Formaldehyde (R03345, EC 4.1.2.24)

[Cross-references]
CAS: 100-61-8
PubChem: 5354
ChEBI: 15733
PDB-CCD: 1MR[PDBj]
NIKKAJI: J3.591B
